Interaction among Gut microbiota, Trp metabolism, and Immune response
The Gut Microbiota–Tryptophan–Brain Axis in Autism Spectrum Disorder: A New Frontier for Probiotic Intervention. Yi Cheng, et al. Microorganisms. 2026 Feb;14(2). PMC12943225, F1

Interaction among Gut microbiota, Trp metabolism, and Immune response. This figure illustrates how gastrointestinal and behavioral symptoms in ASD patients reflect gut microbiota imbalance (dysbiosis), leading to Trp metabolism disorders and consequently systemic immune and neurological dysfunction. Imbalances in key bacterial phyla (e.g., Bacteroidetes, Firmicutes, Prevotella) and upregulation of the host enzyme IDO1 shift Trp metabolism towards the KP. This results in the accumulation of metabolites such as KA and QA. Simultaneously, it exacerbates the immune response, primarily manifested as elevated levels of pro-inflammatory cytokines (IL-6, IFN-γ, TNF-α, IL-1β) and an imbalance in the TH17/Treg cell ratio. Key metabolites can also affect T cell differentiation by acting on AhR. Furthermore, these metabolic changes influence the gut–brain axis by inhibiting BDNF production and modulating NMDAR receptor signaling, as shown in the figure. Abbreviations: IDO1, indoleamine 2,3-dioxygenase-1; KP, kynurenine pathway; KA, Kynurenic Acid; QA, Quinolinic Acid; Treg, regulatory T cell; AhR, aryl hydrocarbon receptor; BDNF, brain-derived neurotrophic factor; NMDAR, N-methyl-D-aspartate receptor

Text mining of the figure suggests these Homo sapiens genes: ARSD, IL6, TNF, IL1A, IL1B, BDNF, GRIN1, GRIN2A, GRIN2B, GRIN2C, GRIN2D, GRIN3A, GRIN3B, AHR
